# SF3A2
Organism: Homo sapiens

Complexes listed under this subunit:
- SF3B1, SF3A3, SF3B2, SF3B3, SF3A2, PHF5A, SF3B5 [PDB; PDB:7q4p]
- SF3B1, SF3A3, SF3B2, SF3B3, SF3B4, SF3A2, PHF5A, SF3B5 [PDB; PDB:7onb]
- SF3B1, SF3A3, SF3B2, SF3B3, SF3A2, PHF5A, SF3B5, SF3B6 [PDB; PDB:7q4o]
- Prp9p/Prp11p/Prp21p complex(SF3a complex): SFSWAP, SF3A3, SF3A2, SF3A1, SDE2 [Compleat; PMID 8211114]
- SF3a: SF3A3, SF3A2, SF3A1 [CORUM, Compleat, ComplexPortal, SIGNOR, hu.MAP2; PMID 14755292, 10882114, 11533230, 21349847; PDB:2dt7]